Organism: Arabidopsis thaliana
Source: PlantGSEA

Genes (210):
FBA5, XTH31, AT1G13470, SHA1, CYP76C1, HSP70, PRR5, AT5G16980, AT5G23240, PSK5, CYP72A11, NAC13, AT4G24340, AT4G36530, ACD6, AT1G79510, AT4G12830, PnsL3, MES18, RPP4, TIR, CYP89A2, LZF1, AT1G72910, MIOX4,
PCR2, UGT73C6, NCED4, SEP2, AT2G01870, RK3, AOC1, AT5G40500, FAMT, CRR7, AT2G43535, CYP81D8, KAC1, APR1, LEA3, AT1G70810, AT5G42250, AT4G13800, AT1G69523, CNGC12, AT4G18440, AT1G29720, OPR1, GER3, AT2G32020,
CNGC3, AT2G43550, PLA2A, AMY3, AT1G62510, AT5G52810, CYP71B26, PAP8, LBD21, AT3G24460, AT3G09440, AT1G14250, RK2, AT2G19650, KAT5, SQP1, UGT73C1, AT1G13930, BGLU9, GSTU9, GLDP1, AT3G10840, AT5G45650, AT5G62140, AT1G76960,
AT3G04210, ARGAH2, CAT6, MSRB6, CNGC11, RK1, AT1G78995, CYP72A13, AT3G46370, AT1G76520, AT1G66540, AT3G05180, SDR1, AT3G22240, AT2G17500, ATSPS4F, AT2G29320, AT3G52740, AT1G09500, SS4, AT2G03310, GTR1, CLH1, AT5G38510, DFD,
OPR2, GSTU1, PnsB3, AT2G40460, PDC2, PPT2, CGA1, ARGAH1, CYP81D11, RbcX1, SAG13, AT3G48460, PCC1, VSP1, ACD2, AT1G74640, AT3G01660, AT1G65250, APR3, AMT1;2, LURP1, SPS2, AT1G75280, DOGT1, AT2G04790,
AT4G12290, AT2G41730, CYP79F2, AT1G14230, AT4G12280, AT1G56300, AT1G27480, ABCB4, AT5G19240, SUFE2, AT5G41050, BLH6, BAM6, CRK18, LSU1, FADA, AT3G28540, FRO8, AT5G42760, AT5G59670, AT1G13650, CRK37, NdhT, AT2G23840, AT1G52770,
AT4G20860, GI, LSU2, NHL12, RL5, SWEET12, AT5G44050, AT2G04070, UGT74E2, NIT4, AT3G28270, AT2G03420, AOX1A, UGT76B1, AT5G59130, AT1G51805, CRK36, AT4G12980, AT1G23205, AT1G36280, PNP-A, FAO3, AOC2, AT1G65190, IGMT2,
AT4G16146, OCT5, AT5G35735, AT1G72890, AT4G16880, AT3G44450, GPX7, AT5G59540, AT4G24350, AT5G02940, CCB3, ANK, AT1G57590, AT2G04050, PnsL2, CYP706A6, CYP72A15, AT1G28600, UBC17, NUDT8, FBP, ATL15, CYP706A5, BCS1, AT2G27420,
AT1G72900, SIB1, AT2G15020, GSTU24, AT4G34630, WRKY70, IGMT3, PAD3, COR15B, AT1G70820

Induced-4h-light (Table S 6 PubmedID:16299223)

Set: BLASING_4H-LIGHT_UP
The diurnal cycle strongly influences many plant metabolic and physiological processes. Arabidopsis thaliana rosettes were harvested six times during 12-h-light/12-h-dark treatments to investigate changes in gene expression using atH1 arrays. Diagnostic gene sets were identified from published or in-house expression profiles of the response to light, sugar, nitrogen, and water deficit in seedlings and 4 h of darkness or illumination at ambient or compensation point [CO2]. Many sugar-responsive genes showed large diurnal expression changes, whose timing matched that of the diurnal changes of sugars. A set of circadian-regulated genes also showed large diurnal changes in expression. Comparison of published results from a free-running cycle with the diurnal changes in Columbia-0 (Col-0) and the starchless phosphoglucomutase (pgm) mutant indicated that sugars modify the expression of up to half of the clock-regulated genes. Principle component analysis identified genes that make large contributions to diurnal changes and confirmed that sugar and circadian regulation are the major inputs in Col-0 but that sugars dominate the response in pgm. Most of the changes in pgm are triggered by low sugar levels during the night rather than high levels in the light, highlighting the importance of responses to low sugar in diurnal gene regulation. We identified a set of candiDate regulatory genes that show robust responses to alterations in sugar levels and change markedly during the diurnal cycle.
Authors: Liming Lai and Xijin Ge
Collection: Literature
